T-box(Arg) - Bacillales
Bacillales, RegPrecise 3

Biological process: Amino acid metabolism
Effector: Arg-tRNA
Regulator family: RF00230
Regulator type: RNA regulatory element
Genomes: Bacillus halodurans C-125 (1 genes); Paenibacillus sp. JDR-2 (1 genes)

Regulated gene orthologs, most conserved first:
- argS (Arginyl-tRNA synthetase (EC 6.1.1.19)): 2 of 2 genomes (BH0834, Pjdr2_5355)
